LEE_COLD-ICE1_DN
Arabidopsis thaliana, PlantGSEA

Cold Down-regulated Genes Whose Expression is Affected by ice1 (Table S 13 PubmedID:16214899)

Collection: Literature

Genes (126):
ATMAP65-6 CID8 AT1G42480 SOT16 AT4G19420 AGP25 AT1G30550 AT2G02520 GAI AT1G12460 OPT4 RLP37 TPPD SARK CYP710A2 AT1G77020 DFL1 AT4G19160 UTR3 AT5G07820 AT1G09250 RDM1 SOT17 BEE3 AT1G60010
AT3G01360 AGP27 AT3G25290 SAUR36 ARAB-1 AT2G34150 AT3G51950 AT4G15960 AT1G77840 AT5G50330 AT3G22540 AT3G61820 AT1G28680 LAG1 MEB1 AT2G29340 AT3G60290 AKN2 AT2G44300 AT3G61210 DCF SMO1-2 FXG1 AT2G44380 AT5G57760
CYP83B1 P1R1 AT4G26950 AT3G46540 AT1G68780 AT1G29430 CSLA11 AT5G16940 AT5G12900 PD1 SERK2 4CL1 AT3G02910 AT3G26890 NAC041 AT1G10050 AT1G78990 AT1G18680 AT3G23880 AT1G66250 DRT100 AT1G62250 PLA-I{gamma}1 BCE2 MUTE
CBL6 AT4G25150 FAO3 AT3G45800 AT5G33280 GSTU27 AT5G47830 CYP79B2 HK2 GT72B1 AT5G49100 AT5G06790 AT5G52280 GTE2 APS2 AT1G29500 AT2G04690 CB5-C BEE1 AT3G01690 UGT72E2 AT2G03750 AGL91 AT1G72950 PIN4
BGAL4 HCD1 AT4G04750 CLE41 KCS12 AT1G55960 ABA4 YSL6 AT5G02760 AT5G44680 AT3G22550 AT5G53750 AT1G27210 CYP721A1 APRR2 CYSD2 AT3G06470 KAN AT5G53020 AT5G53030 AT2G42760 AT2G38160 AT1G56700 APR1 AT4G38840
AT2G23900
